Automatic matches of the figure's words to Homo sapiens gene names (unchecked): NFKB1, FN1, COL1A1, PIK3CA, PIK3R1, FGF2, TLR4, TP53, EGFR, IKBKB, NGF, FGFR2, ERBB2, FGFR1, VEGFA, CREB1, IL2, IL6, IL4, BDNF, BCL2, KDR, AKT1, RAC1, FASLG, CHUK, PTEN, BRCA1

Caption: PPI network of key genes downstream of the PI3K/Akt signaling pathway
Paper: Regulation of inflammatory cytokines and activation of PI3K/Akt pathway by Yiqi Jiedu Formula in recurrent Herpes Simplex Keratitis: Experimental and network pharmacology evidence. Shuyu Xiao, et al. Virus Res. 2025 May;355(NA). PMC12001097, F4
Pathway figure: Inflammatory cytokines and activation of PI3K/Akt pathway by Yiqi Jiedu Formula in recurrent Herpes Simplex Keratitis: Experimental and network pharmacology evidence
